A lipid-related gene of Arabidopsis thaliana (LIPID MAPS Proteome Database).

EC Number: 3.1.4.46
Catalytic Activity: A glycerophosphodiester + H(2)O = an alcohol + sn-glycerol 3-phosphate. {ECO:0000250 UniProtKB:Q7Y208}.
Function: Involved in primary cell wall organization. Required for the accumulation of crystalline cellulose. {ECO:0000269 PubMed:18718934}.
Similarity: Belongs to the glycerophosphoryl diester phosphodiesterase family. {ECO:0000305}.
Similarity: Contains 2 GP-PDE domains. {ECO:0000305}.
Subcellular Location: Cell membrane; Lipid-anchor, GPI-anchor {ECO:0000269 PubMed:12805588, ECO:0000269 PubMed:14517339, ECO:0000269 PubMed:16602701}.
Tissue Specificity: Expressed in roots, leaves, stems, flowers and siliques. {ECO:0000269 PubMed:18718934, ECO:0000269 PubMed:21323773}.
GO function: glycerophosphodiester phosphodiesterase activity (IEA)
GO process: glycerol metabolic process (IEA); guard cell morphogenesis (IGI); lipid metabolic process (IEA); plant-type cell wall cellulose metabolic process (IGI); trichome differentiation (IGI)
GO component: anchored component of membrane (TAS); anchored component of plasma membrane (IDA); plasma membrane (IDA); plasmodesma (IDA)
Domains: Glycerophosphoryl diester phosphodiesterase; PLC-like phosphodiesterase, TIM beta/alpha-barrel domain

This is SVL1, putative glycerophosphoryl diester phosphodiesterase 1 (Arabidopsis thaliana).